SynGO synapse annotation of Cap1
Organism: Mus musculus
Type: Gene Ontology causal activity model
Rationale: Figure 1D: immunofluorescence imaging of overexpressed CAP1-GFP in cultured hippocampal neurons showed localization to dendritic spines. Figure 1H-L: STED super-resolution imaging showed endogenous CAP1 was localized througout both pre- and post-synapse. "Hippocampal neurons from brain-specific CAP1-KO mice were exploited for control experiments [61], which proved specificity of the antibody (Fig. S1E).". Experimental description: "Generation of CAP1flx/flx and Cfl1flx/flx mice has been described before" "Primary hippocampal neurons from embryonic day 18.5 (E18.5) mice were prepared as previously described" antibody: anti-CAP1 (Proteintech, 16231-1-AP)
Gene products: Cap1

Annotated activities:
1. activity of Cap1 [cell-based assay, confocal microscopy, immunodetection assay, over expression analysis, super-resolution microscopy: PMID 36264429]
   occurs in: postsynapse (part of glutamatergic synapse (part of hippocampal formation)) [PMID 36264429]